Pathway figure: CXXC4 activates apoptosis through up-regulating GDF15 in gastric cancer
Paper: CXXC4 activates apoptosis through up-regulating GDF15 in gastric cancer. Mengjiao Han, et al. Oncotarget. 2017 Nov 28;8(61):103557-103567. PMC5732750, F6
Candidate Homo sapiens genes, from OCR of the figure and alias matching: SP1, CXXC4, GDF15

Caption: CXXC4 activated GDF15 transcription through enhancing the interaction of Sp1 with GDF15 promoter to induce cell apoptosis in human gastric cancer. While CXXC4 with mutations in its DNA binding domain failed to induce apoptosis through the pathway mentioned above.
